3-hydroxy-2-methylpyridine-4,5-dicarboxylate 4-carboxy-lyase
KEGG reaction R03461

## Equation
3-Hydroxy-2-methylpyridine-4,5-dicarboxylate <=> 3-Hydroxy-2-methylpyridine-5-carboxylate + CO2

## Compounds
- CO2 (C00011, CO2)
- 3-Hydroxy-2-methylpyridine-5-carboxylate (C01270, C7H7NO3)
- 3-Hydroxy-2-methylpyridine-4,5-dicarboxylate (C04604, C8H7NO5)

## Substrate-product pairs
- 3-Hydroxy-2-methylpyridine-5-carboxylate / 3-Hydroxy-2-methylpyridine-4,5-dicarboxylate (RC00569)

## Pathways
- Vitamin B6 metabolism (map00750)
- Microbial metabolism in diverse environments (map01120)

## Enzymes
- 3-hydroxy-2-methylpyridine-4,5-dicarboxylate 4-decarboxylase (EC 4.1.1.51)

## Orthologs
- 3-hydroxy-2-methylpyridine-4,5-dicarboxylate 4-decarboxylase (K18613)

## Cross-references
- RHEA: 13672

## References
- Mukherjee T et al. Gene identification and structural characterization of the pyridoxal 5'-phosphate degradative protein 3-hydroxy-2-methylpyridine-4,5-dicarboxylate decarboxylase from mesorhizobium loti MAFF303099. Biochemistry 46:13606-15 (2007) PMID:17973403
